Organism: Homo sapiens
Source: OmniPath curated transcription factor targets

Targets, with the resources that list them (4):
- GSC (goosecoid homeobox): CollecTRI, ExTRI, PAZAR; PMID 18755198
- HNF4A (hepatocyte nuclear factor 4 alpha): CollecTRI, DoRothEA, ReMap, TRRUST; PMID 22068426
- SLC5A5 (solute carrier family 5 member 5): CollecTRI, DoRothEA, ExTRI, TRRUST; PMID 16854221
- TLE1 (TLE family member 1, transcriptional corepressor): CollecTRI, DoRothEA, ExTRI, ReMap, TRRUST; PMID 15187083

Transcription factor: HHEX (hematopoietically expressed homeobox)
